RU 43044
Rattus norvegicus, Comparative Toxicogenomics Database, MeSH C085917

RU 43044 results in increased expression of protein:
- Nfkbia (PMID 15963473)

Interactions in context:
- RU 43044 inhibits the reaction [Dexamethasone inhibits the reaction [IL1B protein results in increased activity of MMP9 protein]] (PMID 15963473)
- RU 43044 inhibits the reaction [Dexamethasone inhibits the reaction [IL1B protein results in increased expression of MMP9 mRNA]] (PMID 15963473)
- RU 43044 inhibits the reaction [Dexamethasone inhibits the reaction [IL1B protein results in increased expression of PLAT mRNA]] (PMID 15963473)
- RU 43044 promotes the reaction [IL1B protein results in increased expression of SERPINE1 protein] (PMID 15963473)
